References for The Male Sterility-Associated Mitochondrial Protein (MSMP) Family (TC 9.B.94)

Yamamoto, M.P., H. Shinada, Y. Onodera, C. Komaki, T. Mikami, and T. Kubo. (2008). A male sterility-associated mitochondrial protein in wild beets causes pollen disruption in transgenic plants. Plant J. 54: 1027-1036.